Imidosuccinate: biotransformation pathway (enviPath, EAWAG-BBD)

Iminodisuccinate is a synthetic, medium-strong, pentadentate member of the aminopolycarboxylate chelator family. It chelates alkaline earth or other heavy metal ions and can substitute for ethylenediaminetetraacetic acid in a variety of applications. The standard synthesis of iminodisuccinate results in a mixture of its three epimers: (R,R)-iminodisuccinate, (S,S)-iminodisuccinate, and the meso (R,S)-iminodisuccinate. Iminodisuccinate degradation is initiated by an epimerase that interconverts the epimers (R,R)-iminodisuccinate, (R,S)-iminodisuccinate, and (S,S)-iminodisuccinate ([http://www.ncbi.nlm.nih.gov/pubmed/16934291|Lohkamp et al., 2006]). The carbon-nitrogen bond in (R,S)-iminodisuccinate or (S,S)-iminodisuccinate, but not (R,R)-iminodisuccinate, is cleaved by iminodisuccinate lyase. This nonhydrolytic cleavage of (S,S)-iminodisuccinate produces fumarate and L-aspartate. Cleavage of (R,S)-iminodisuccinate results in D-aspartate and fumarate ([http://www.ncbi.nlm.nih.gov/pubmed/15473552|Cokesa et al., 2004]).